GPR84: pathway-derived functional interactions
Reactome functional interaction network. Organism: Homo sapiens.

GPR84 is acted on by [catalysis, same complex, shared input] GNAS, GNB1, GNG2.
GPR84 is acted on by [catalysis, shared input] ADORA2B.